One subsystem of Ankrah2021 - Genome scale metabolic model of Drosophila gut microbe Acetobacter tropicalis (BioModels MODEL2002040004), a genome-scale metabolic model of Acetobacter tropicalis: 2 reactions and 3 genes.

1. BACCLi, EC 6.3.4.15
   ATP + Biotin + H+ -> Biotinyl 5 AMP + Diphosphate  (cytoplasm)
   Genes: AtDm6_2305

2. BTNCL, EC 6.3.4.14, 6.3.4.15
   ATP + Holo-[carboxylase] + Bicarbonate <-> ADP + Carboxybiotin-carboxyl-carrier protein + H+ + Phosphate  (cytoplasm)
   Genes: AtDm6_1880 and AtDm6_1881 and AtDm6_2305

Genes: AtDm6_2305, AtDm6_1880, AtDm6_1881

Subsystem: Vitamin B7 (biotin) metabolism